Organism: Homo sapiens
Source: Phospho.ELM

Substrates and sites (2):
- LIMK1 (LIM domain kinase 1): T508 LKKPDRKKRYTVVGNPYWMAP; PMID 11340065
- LIMK2 (LIM domain kinase 2): T505 LRKNDRKKRYTVVGNPYWMAP; PMID 11340065

Kinase or kinase group: MRCKa (CDC42 binding protein kinase alpha)
